Relations of Homo sapiens SNORD19B in Comparative Toxicogenomics Database, through Pathway Commons

SNORD19B is affected by silicon dioxide [PMID 34973136].